tuliposide A-converting enzyme
EC 4.2.99.22
Class: Lyases > Carbon-oxygen lyases > Other carbon-oxygen lyases
Systematic name: 6-tuliposide A D-glucose-lyase (tulipalin-A-forming)
Also called: tuliposide-converting enzyme; 6-O-(4'-hydroxy-2'-methylenebutyryl)-D-glucose acyltransferase (lactone-forming); TCA; TCEA

Reaction
6-tuliposide A = tulipalin A + D-glucose

Reactions in KEGG
6-Tuliposide A <=> Tulipalin A + D-Glucose (R10494)

Substrates
6-tuliposide A

Products
tulipalin A; D-glucose

Comment
Isolated from the plant Tulipa gesneriana (tulip). The reaction is an intramolecular transesterification producing the lactone. The enzyme also has a weak activity with 6-tuliposide B and 6-O-benzoyl-D-glucose.

Orthologs
tuliposide A-converting enzyme (TCEA, K20506)

History
EC 4.2.99.22 created 2013

References
Kato Y et al. Purification and characterization of a tuliposide-converting enzyme from bulbs of Tulipa gesneriana. Biosci Biotechnol Biochem 73:1895-7 (2009) PMID:19661715
Nomura T et al. A novel lactone-forming carboxylesterase: molecular identification of a tuliposide A-converting enzyme in tulip. Plant Physiol 159:565-78 (2012) PMID:22474185
